Estradiol
Macaca fascicularis, Comparative Toxicogenomics Database, MeSH D004958

Estradiol results in increased expression of mRNA:
- DMBT1 (PMID 15564322)

Interactions in context:
- Mifepristone inhibits the reaction [Estradiol results in increased expression of DMBT1 mRNA] (PMID 15564322)
- HSD17B12 protein results in increased chemical synthesis of Estradiol (PMID 17280614)
